Pattern recognition receptors in respiratory anti-viral immunity
Modulation of Respiratory TLR3-Anti-Viral Response by Probiotic Microorganisms: Lessons Learned from Lactobacillus rhamnosus CRL1505. Haruki Kitazawa, et al. Front Immunol. 2014;5:201. PMC4026741, Figure 1

Pattern recognition receptors in respiratory anti-viral immunity. (A) Toll-like receptor 3 (TLR3) signaling pathway. TLR3 mediates signaling via the adaptor protein TRIF (TIR-containing adaptor molecule-1). The TIR domain of TRIF is essential for binding to the TIR domain of TLR3. TRIF-1 is localized in the cytoplasm of resting cells, when TLR3 is activated, TRIF co-localizes with endosomal TLR3. Then TRIF dissociates from TLR3 and co-localize with downstream-signaling molecules. The serine-threonine kinases, TANK-binding kinase 1 (TBK1) and IkB kinase-related kinase-e (IKK-e) are activated once TRIF interact with them. As a result of this activation, IRF-3 is phosphorylated. TRAF3 and NF-kB-activating kinase (NAK)-associated protein 1 (NAP1) participates in the recruitment of IRF-3 kinases and in IRF-3 activation. This pathway results in the induction of type I interferons (IFNs). In addition, mitogen-activated protein kinases and (MAPK) and NF-kB pathways are activated, which results in the induction of genes involved in inflammatory responses. (B) Anti-viral immune response in airway epithelial cells mediated by pattern recognition receptors and type I interferons (IFNs). Type I IFNs produced are secreted by virus-infected cells and signal in neighboring cells through the IFN-α/β receptor complex (IFNAR). This receptor is constituted by two protein subunits called IFNAR1 and IFNAR2, which are present on the surface of cells. Interaction of type I IFNs with IFNAR in neighboring cells enhance the production of type I IFNs and other inflammatory cytokines. Activation of IFNAR by IFN-α or IFN-β leads to activation of Jak1 and Tyk2 kinases, which phosphorylate the STAT transcription factors. Then, STAT heterodimers (STAT1/STAT2) or homodimers (STAT1) are generated. IRF-9 together with phosphorylated STAT1 and STAT2 form a complex called interferon-stimulated gene factor 3 (ISGF3). This complex activates the transcription of ISGs inducing an anti-viral state in the cell.

Possible Homo sapiens genes, matched automatically to the figure's text: AIR, TLR3, SRC, TRAF6, TYK2, JAK1, IRF3, JUN, FOS
